Candidate Homo sapiens genes, from OCR of the figure and alias matching: FES, MT-TA, ACY1, C6, GALE, TK1, C5

Caption: Depiction of function of Candidatus Organicella extenuata within Euplotes sp. AntOrgLke. The potential metabolic capacities of Ca. Organicella extenuata are limited to pyruvate oxidation; type II fatty acid biosynthesis; iron-sulfur (Fe-S) cluster assembly; and conversion, activation, and transfer of hexose and heptose sugars. The Ca. Organicella extenuata MAG lacks any identifiable genes for glycolysis, tricarboxylic acid cycle (aside from pyruvate oxidation), pentose phosphate pathway, respiration, fermentation, ATP generation (either by oxidative phosphorylation and ATP synthase, or substrate-level phosphorylation), or synthesis of phospholipids (aside from fatty acids), amino acids, nucleic acids, or vitamins. There were no identifiable transporter genes. Processes, pathways, and enzymes that were inferred to be functional in Ca. Organicella extenuata are shaded in red. OM, outer membrane; IM, inner membrane; LPS, lipopolysaccharide. Fatty acid synthesis (type II): PDH, pyruvate dehydrogenase; CoA, coenzyme A; ACP, acyl carrier protein; ACC, acetyl-CoA carboxylase complex; FabD, malonyl-CoA-ACP-transacylase; FabB and FabF, 3-oxoacyl-ACP synthase; FabG, 3-oxoacyl-ACP reductase; FabZ, 3-hydroxyacyl-ACP dehydratase; FabV, enoyl-ACP reductase. Glycan synthesis: GT, glycosyltransferase (three different GT); ColD, GDP-4-keto-6-deoxy-D-mannose 3-dehydratase; ColC, GDP-L-colitose synthase; Udg, UDP-glucose 6-dehydrogenase; LpsL, UDP-glucuronate epimerase; Tkl, transketolase; GmhA, phosphoheptose isomerase; HddA, D-glycero-α-D-manno-heptose 7-phosphate kinase; HddC, D-glycero-α-D-manno-heptose 1-phosphate guanylyltransferase. DNA replication: GyrAB, DNA gyrase; DnaG, DNA primase; DnaB, replicative DNA helicase. Transcription: RNAP, RNA polymerase. Translation: tRNA, transfer RNA; aaRS, aminoacyl tRNA synthetases. Fe-S cluster assembly: Fdx, ferredoxin; SufS, cysteine desulfurase; SUF, Fe-S cluster assembly complex (SufCBD, SufU, SufT). In this reconstruction, pyruvate is supplied by the host and the sole purpose of PDH is to provide the acetyl-CoA precursor for fatty acid synthesis. The fatty acid synthesis pathway is functionally complete in Ca. Organicella extenuata, with FabF or FabB substituting for missing FabH. There are three pathways involved in synthesis of heptose (glycero-manno-heptose) or hexose (galacturonic acid; colitose) subunits of lipopolysaccharide glycans in Ca. Organicella extenuata, but none of these pathways are complete, and all depend on exogenous precursors.
Paper: Genome Analysis of a Verrucomicrobial Endosymbiont With a Tiny Genome Discovered in an Antarctic Lake. Timothy J. Williams, et al. Front Microbiol. 2021;12:674758. PMC8204192, F4
Pathway figure: Genome Analysis of a Verrucomicrobial Endosymbiont With a Tiny Genome Discovered in an Antarctic Lake
